Possible Homo sapiens genes, matched automatically to the figure's text: LRP6, LRP5, CTNNB1, ZNRF3, RNF43, TMEM9, LGR4, LGR5

Caption: Cell–molecule circuitry of Wnt/β-catenin signaling during liver regeneration. Wnt/β-catenin is a major regulator of hepatic repair. After insult, sinusoidal endothelial cell-secreted Wnts bind to Frizzled receptors (Fzd) and low-density lipoprotein (LDL)-related protein-5/6 coreceptors (LRP5/6) on hepatocytes, stabilize β-catenin, induce cyclin D1 expression, and promote hepatocyte proliferation. Shear stress and hypoxia are most likely the drivers of Wnt expression and secretion from endothelial cells after PH. RSPO–LGR4/5–ZNRF3/RNF43 module and heparan sulfate proteoglycans (HSPGs) potentiate Wnt/β-catenin by dispersal of hydrophobic Wnt ligands, by stabilization of Wnt receptors on the membrane, and by fine-tuning interactions of ligands and receptors. Modulators like transmembrane protein 9 (TMEM9) and lncRNA are also involved in this process. Several drugs, including GC-1/Sobetirome, AMBMP, pan-Fzd agonist, and bispecific RSPO are under evaluation and stand as promising candidates for hepatic regenerative medicine due to their positive impact on Wnt/β-catenin signaling at various key nodes in the cell-molecule circuitry of the pathway.
Paper: Wnt/β-Catenin Signaling and Liver Regeneration: Circuit, Biology, and Opportunities. Shikai Hu, et al. Gene Expr. 2021;20(3):189-199. PMC8201651, F1
Pathway figure: Wnt/Beta-Catenin Signaling and Liver Regeneration: Circuit, Biology, and Opportunities
